# localization factor PodJL
KEGG ortholog K13582
Symbol: podJ

## Pathways
- Cell cycle - Caulobacter (map04112)

## Cross-references
- COG: COG0790 COG3409

## References
- Curtis PD and Brun YV. Getting in the loop: regulation of development in Caulobacter crescentus. Microbiol Mol Biol Rev 74:13-41 (2010) PMID:20197497 [Caulobacter]
- Viollier PH et al. Identification of a localization factor for the polar positioning of bacterial structural and regulatory proteins. Proc Natl Acad Sci U S A 99:13831-6 (2002) doi:10.1073/pnas.182411999
